# glcR to phoC operon

Organism: Bacillus subtilis 168
Source: SubtiWiki

Genes in order:
1. glcR (BSU_36300): transcriptional repressor (DeoR family)
2. phoC (BSU_36290): sugar phosphate phosphatase

Repressed by: glcR
Sigma factor: sigA
